Folate Metabolism in Escherichia coli IHE3034
Subsystem of iECOK1_1307, a genome-scale metabolic model of Escherichia coli IHE3034. It holds 9 reactions and 10 genes.

reaction | equation | compartment | EC | gene rule | PMID
Glycolaldehyde dehydrogenase | Glycolaldehyde + H2O + NAD+ => Glycolate + 2 H+ + NADH | cytosol | 1.2.1.21 | aldA [ECOK1_1581] | -
Aminomethyltransferase | 5-Formyltetrahydrofolate + H+ => H2O + 5,10-Methenyltetrahydrofolate | cytosol | 2.1.2.10 | ECOK1_3298 | -
Methenyltetrahydrofolate cyclohydrolase | H2O + 5,10-Methenyltetrahydrofolate <=> 10-Formyltetrahydrofolate + H+ | cytosol | 3.5.4.9, 1.5.1.15 | folD [ECOK1_0512] | -
Formyltetrahydrofolate deformylase | 10-Formyltetrahydrofolate + H2O => Formate + H+ + 5,6,7,8-Tetrahydrofolate | cytosol | 3.5.1.10 | purU [ECOK1_1386] | -
Formate-tetrahydrofolate ligase | ATP + Formate + 5,6,7,8-Tetrahydrofolate => 10-Formyltetrahydrofolate + ADP + Phosphate | cytosol | 6.3.4.3 | - | -
Glycine Cleavage System | Glycine + NAD+ + 5,6,7,8-Tetrahydrofolate => CO2 + 5,10-Methylenetetrahydrofolate + NADH + Ammonium | cytosol | 1.4.4.2, 1.8.1.4, 2.1.2.10 | gcvH [ECOK1_3290] and gcvP [ECOK1_3289] and gcvT [ECOK1_3291] and lpdA [ECOK1_0118] | -
Methylenetetrahydrofolate dehydrogenase (NADP) | 5,10-Methylenetetrahydrofolate + NADP+ <=> 5,10-Methenyltetrahydrofolate + NADPH | cytosol | 1.5.1.5 | folD [ECOK1_0512] | -
Tetrahydrofolate aminomethyltransferase | H2O + 5,10-Methenyltetrahydrofolate => 5-Formyltetrahydrofolate + H+ | cytosol | 2.1.2.10 | glyA [ECOK1_2895] | -
5,10-methylenetetrahydrofolate reductase (NADH) | 2 H+ + 5,10-Methylenetetrahydrofolate + NADH => 5-Methyltetrahydrofolate + NAD+ | cytosol | 1.5.1.20 | metF [ECOK1_4414] | -